SynGO synapse annotation of Rpl22
Organism: Mus musculus
Type: Gene Ontology causal activity model
Rationale: Suppl. Table S1 row 3378. Experimental description: "In-depth protein profiling of the postsynaptic density from mouse hippocampus using data-independent acquisition proteomics."
Gene products: Rpl22

Annotated activities:
1. activity of Rpl22 [electron microscopy, wide-field fluorescence microscopy: PMID 25211037]
   occurs in: synapse (part of hippocampal formation) [PMID 25211037]